MNXR188038: reaction in the MetaNetX namespace

Reaction: N-(beta-glucosyl)-(oxindol-3-yl)acetyl-aspartate = N-(2-oxindole-3-acetyl)-L-aspartic acid + Glucosylated-Glucose-Acceptors
Not balanced or not checked.
Compounds:
- N-(beta-glucosyl)-(oxindol-3-yl)acetyl-aspartate (MNXM12552; metacycM:CPD-9602), C20H22N2O11, charge -2, SMILES O=C([O-])C[C@H](NC(=O)CC1C(=O)N([C@@H]2O[C@H](CO)[C@@H](O)[C@H](O)[C@H]2O)C2=C1C=CC=C2)C(=O)[O-]
- N-(2-oxindole-3-acetyl)-L-aspartic acid (MNXM6756; chebi:136722), C14H14N2O6, charge 0, SMILES O=C(O)C[C@H](NC(=O)CC1C(=O)NC2=C1C=CC=C2)C(=O)O
- Glucosylated-Glucose-Acceptors (MNXM731054; seedM:cpd27171), C6H11O6*, charge 0, SMILES [*]OC1O[C@H](CO)[C@@H](O)[C@H](O)[C@H]1O

The same reaction in each source database:
- ModelSEED rxn48500: 2-oxindole-3-acetyl-asp + Glucosylated-Glucose-Acceptors = OxIAA-Asp-N-Glc
